One subsystem of iZ_1308, a genome-scale metabolic model of Escherichia coli O157:H7 str. EDL933: 9 reactions and 8 genes.

reaction | equation | compartment | EC | gene rule | PMID
Aminoacetone:oxygen oxidoreductase(deaminating)(flavin-containing) | Aminoacetone + H2O + O2 -> Hydrogen peroxide + Methylglyoxal + Ammonium | cytosol | 1.4.3.4, 1.4.3.21, 1.4.3.6 | - | -
Aldose reductase (methylglyoxal) | H+ + Methylglyoxal + NADPH -> Acetol cytosol + NADP+ | cytosol | 1.1.1.- | yqhE [Z4365] or yafB [Z0229] or Z2821 or Z4354 | -
Glyoxalase III | H2O + Methylglyoxal -> H+ + D-Lactate | cytosol | 4.2.1.130 | - | -
D-Lactaldehyde:NAD+ 1-oxidoreductase | H+ + Methylglyoxal + NADH -> D-Lactaldehyde + NAD+ | cytosol | 1.1.1.79, 1.1.1.78 | gldA [Z5500] | -
Lacaldehyde reductase (R-propane-1,2-diol forming) | H+ + D-Lactaldehyde + NADH <-> (R)-Propane-1,2-diol + NAD+ | cytosol | 1.1.1.77 | - | -
L-Lactaldehyde:NADP+ 1-oxidoreductase | H+ + Methylglyoxal + NADPH -> L-Lactaldehyde + NADP+ | cytosol | 1.1.1.283, 1.2.1.49 | - | -
Lactoylglutathione lyase | Reduced glutathione + Methylglyoxal -> (R)-S-Lactoylglutathione | cytosol | 4.4.1.5 | gloA [Z2669] | -
Hydroxyacylglutathione hydrolase | H2O + (R)-S-Lactoylglutathione -> Reduced glutathione + H+ + D-Lactate | cytosol | 3.1.2.6 | gloB [Z0236] | -
Methylglyoxal synthase | Dihydroxyacetone phosphate -> Methylglyoxal + Phosphate | cytosol | 4.2.3.3 | mgsA [Z1314] | -

Genes: yqhE, yafB, Z2821, Z4354, gloB, gldA, gloA, mgsA

Subsystem: Methylglyoxal Metabolism